Regulon: LtbR regulon
Species: Mycobacterium sp. JLS
Database: RegPrecise 3
Biological process: Leucine biosynthesis
Regulator family: IclR
Regulator locus tag: Mjls_1900
Regulog: LtbR - Mycobacteriaceae
Regulator type: Transcription factor
Regulation mode: repressor
Size: 3 genes in 2 operons
Method: comparative genomics reconstruction; positions are relative to the first gene's start codon

Regulated operons:
- ltbR. Sites: AATCTCACATTGCGGGAGG at -32 (score 4.9); AGTATCTCCCTGTGAGACA at -11 (score 4.4). Genes: ltbR (Mjls_1900): Leucine and tryptophan biosynthesis transcriptional regulator LtbR, IclR family.
- leuC-leuD. Sites: TGTCTCACAGGGAGATACT at -84 (score 4.4); CCTCCCGCAATGTGAGATT at -63 (score 4.9). Genes: leuC (Mjls_1901): 3-isopropylmalate dehydratase large subunit (EC 4.2.1.33); leuD (Mjls_1902): 3-isopropylmalate dehydratase small subunit (EC 4.2.1.33).
